TUG1: innate immunity interactions
Curated in InnateDB. Organism: Homo sapiens.

- TP53 interacts with TUG1 (physical association; TUG1 dna). chromatin immunoprecipitation assay, squamous epithelial cell, lung squamous cell carcinoma cell line, PMID 24853421